stat1b (ZFIN:ZDB-GENE-030616-23)
GO-CAM causal activity model. Organism: Danio rerio.

Annotated activities:
- stat1b acts causally upstream of or within hemopoiesis [PMID 21914475]